Organism: Bordetella avium (strain 197N)

Sub-pathway: orotate from (S)-dihydroorotate (quinone route)
Step 1 of 1: Dihydroorotate dehydrogenase (quinone), gene pyrD (BAV2753), UniProt Q2KW44, EC 1.3.5.2
  (S)-dihydroorotate + a quinone = orotate + a quinol [RHEA:30187]
  Cofactors: FMN
  Location: Cell membrane; Peripheral membrane protein
  Function: Catalyzes the conversion of dihydroorotate to orotate with quinone as electron acceptor.
  Evidence for the pathway: by sequence model

Sub-pathway: UMP from orotate
Step 1 of 2: Orotate phosphoribosyltransferase, gene pyrE (BAV3180), UniProt Q2KU70, EC 2.4.2.10
  orotidine 5'-phosphate + diphosphate = orotate + 5-phospho-alpha-D-ribose 1-diphosphate [RHEA:10380]
  Cofactors: Mg(2+)
  Evidence for the pathway: by sequence model
Step 2 of 2: Orotidine 5'-phosphate decarboxylase, gene pyrF (BAV0575), UniProt Q2KY06, EC 4.1.1.23
  orotidine 5'-phosphate + H(+) = UMP + CO2 [RHEA:11596]
  Evidence for the pathway: by sequence model

Pathway: UMP biosynthesis via de novo pathway (pyrimidine metabolism) in Bordetella avium (strain 197N).
